Diethylstilbestrol
Sparus aurata, Comparative Toxicogenomics Database, MeSH D004054

Diethylstilbestrol binds to protein:
- ESR1 (PMID 19303142)
- ESR2A (PMID 16213504)
